Enzyme: trans-feruloyl-CoA synthase
EC 6.2.1.34
Class: Ligases > Forming carbon-sulfur bonds > Acid-thiol ligases
Systematic name: ferulate:CoA ligase (ATP-hydrolysing)
Also called: trans-feruloyl-CoA synthetase; trans-ferulate:CoASH ligase (ATP-hydrolysing); ferulate:CoASH ligase (ATP-hydrolysing)

Reaction:
- ferulic acid + CoA + ATP = feruloyl-CoA + products of ATP breakdown

Reactions in KEGG:
- Ferulate + CoA + ATP <=> Feruloyl-CoA + Products of ATP breakdown (R05744)

Substrates:
- ferulic acid; CoA; ATP

Products:
- feruloyl-CoA; products of ATP breakdown

Comment:
- Requires Mg2+. It has not yet been established whether AMP + diphosphate or ADP + phosphate are formed in this reaction.

Orthologs:
- trans-feruloyl-CoA synthase (fcs, K12508)

History:
- EC 6.2.1.34 created 2000

References:
- Narbad A and Gasson MJ. Metabolism of ferulic acid via vanillin using a novel CoA-dependent pathway in a newly-isolated strain of Pseudomonas fluorescens. Microbiology 144 ( Pt 5):1397-405 (1998) PMID:9611814
- Pometto AL 3rd and Crawford DL. Whole-cell bioconversion of vanillin to vanillic acid by Streptomyces viridosporus. Appl Environ Microbiol 45:1582-5 (1983) PMID:6870241
